Lithocholic Acid (part 2 of 2)
Homo sapiens, Comparative Toxicogenomics Database, MeSH D008095

- [Lithocholic Acid binds to and results in increased activity of GPBAR1 protein] which results in increased abundance of Cyclic AMP (PMID 17963371)
- cucurbitacin B inhibits the reaction [Lithocholic Acid results in increased expression of GPT protein] (PMID 38104874)
- S-Adenosylmethionine inhibits the reaction [Lithocholic Acid affects the expression of GSS mRNA] (PMID 20146260)
- S-Adenosylmethionine promotes the reaction [Ursodeoxycholic Acid inhibits the reaction [Lithocholic Acid affects the expression of GSS mRNA]] (PMID 20146260)
- Ursodeoxycholic Acid inhibits the reaction [Lithocholic Acid affects the expression of GSS mRNA] (PMID 20146260)
- Lithocholic Acid binds to and results in decreased activity of GSTA1 protein (PMID 12206662)
- cucurbitacin B inhibits the reaction [Lithocholic Acid results in increased expression of HIF1A mRNA] (PMID 38104874)
- cucurbitacin B inhibits the reaction [Lithocholic Acid results in increased expression of HIF1A protein] (PMID 38104874)
- Lithocholic Acid inhibits the reaction [TNF protein results in decreased expression of HMOX1 protein] (PMID 31472180)
- [Lithocholic Acid results in increased activity of NFE2L2 protein] which results in increased expression of HMOX1 mRNA (PMID 17724089)
- VDR protein affects the reaction [Lithocholic Acid inhibits the reaction [TNF protein results in decreased expression of HMOX1 protein]] (PMID 31472180)
- HR protein inhibits the reaction [Lithocholic Acid results in increased activity of VDR protein] (PMID 22466564)
- Lithocholic Acid promotes the reaction [VDR protein binds to HR protein] (PMID 22466564)
- trichostatin A inhibits the reaction [HR protein inhibits the reaction [Lithocholic Acid results in increased activity of VDR protein]] (PMID 22466564)
- cucurbitacin B inhibits the reaction [Lithocholic Acid results in increased expression of IL1B mRNA] (PMID 38104874)
- Lithocholic Acid inhibits the reaction [IL1B protein results in increased degradation of NFKBIA protein] (PMID 18515093)
- Lithocholic Acid inhibits the reaction [IL1B protein results in increased phosphorylation of RELA protein] (PMID 18515093)
- cucurbitacin B inhibits the reaction [Lithocholic Acid results in increased expression of IL6 mRNA] (PMID 38104874)
- cucurbitacin B inhibits the reaction [Lithocholic Acid results in increased expression of IL6 protein] (PMID 38104874)
- [Lithocholic Acid co-treated with Glucose] results in increased secretion of INS protein (PMID 23022524)
- KCNMA1 mRNA alternative form results in increased susceptibility to Lithocholic Acid (PMID 28090300)
- [KCNMB1 protein co-treated with KCNMA1 protein] results in increased susceptibility to Lithocholic Acid (PMID 22123969)
- Lithocholic Acid promotes the reaction [[KCNMB1 protein co-treated with KCNMA1 protein] results in increased transport of Calcium] (PMID 22123969)
- Lithocholic Acid results in increased activity of [KCNMB1 protein co-treated with KCNMA1 protein] (PMID 22123969)
- Lithocholic Acid results in increased expression of and results in increased activity of MAF protein (PMID 20146260)
- S-Adenosylmethionine inhibits the reaction [Lithocholic Acid results in increased expression of MAF protein] (PMID 20146260)
- S-Adenosylmethionine promotes the reaction [Ursodeoxycholic Acid inhibits the reaction [Lithocholic Acid results in increased expression of MAF protein]] (PMID 20146260)
- Ursodeoxycholic Acid inhibits the reaction [Lithocholic Acid results in increased expression of MAF protein] (PMID 20146260)
- Lithocholic Acid results in increased expression of and results in increased activity of MAFG protein (PMID 20146260)
- S-Adenosylmethionine inhibits the reaction [Lithocholic Acid results in increased expression of MAFG protein] (PMID 20146260)
- S-Adenosylmethionine promotes the reaction [Ursodeoxycholic Acid inhibits the reaction [Lithocholic Acid results in increased expression of MAFG protein]] (PMID 20146260)
- Ursodeoxycholic Acid inhibits the reaction [Lithocholic Acid results in increased expression of MAFG protein] (PMID 20146260)
- MAP2K1 protein promotes the reaction [Lithocholic Acid results in increased expression of PLAUR mRNA] (PMID 19782465)
- [Lithocholic Acid results in increased activity of MAPK1 protein] which results in increased expression of PLAUR mRNA (PMID 19782465)
- MAPK1 protein promotes the reaction [Lithocholic Acid results in increased expression of PLAUR mRNA] (PMID 19782465)
- [Lithocholic Acid results in increased activity of MAPK3 protein] which results in increased expression of PLAUR mRNA (PMID 19782465)
- Lithocholic Acid promotes the reaction [VDR protein binds to NCOA1 protein] (PMID 15489543, 21917910, 22466564)
- Lithocholic Acid inhibits the reaction [VDR protein binds to NCOR1 protein] (PMID 22466564)
- Lithocholic Acid inhibits the reaction [VDR protein binds to NCOR2 protein] (PMID 21917910, 22466564)
- Lithocholic Acid promotes the reaction [VDR protein binds to NCOR2 protein] (PMID 22466564)
- Lithocholic Acid inhibits the reaction [TNF protein results in decreased expression of and affects the localization of NFE2L2 protein] (PMID 31472180)
- Lithocholic Acid results in decreased expression of and results in decreased activity of NFE2L2 protein (PMID 20146260)
- [Lithocholic Acid results in increased activity of NFE2L2 protein] which results in increased expression of NQO1 mRNA (PMID 17724089)
- [Lithocholic Acid results in increased activity of NFE2L2 protein] which results in increased expression of TXN mRNA (PMID 17724089)
- [Lithocholic Acid results in increased activity of NFE2L2 protein] which results in increased expression of TXNRD1 mRNA (PMID 17724089)
- Lithocholic Acid results in increased expression of and results in increased localization of and results in increased activity of NFE2L2 protein (PMID 17724089)
- NFE2L2 protein results in decreased susceptibility to Lithocholic Acid (PMID 17724089)
- S-Adenosylmethionine inhibits the reaction [Lithocholic Acid results in decreased expression of NFE2L2 protein] (PMID 20146260)
- S-Adenosylmethionine promotes the reaction [Ursodeoxycholic Acid inhibits the reaction [Lithocholic Acid results in decreased expression of NFE2L2 protein]] (PMID 20146260)
- Ursodeoxycholic Acid inhibits the reaction [Lithocholic Acid results in decreased expression of NFE2L2 protein] (PMID 20146260)
- VDR protein affects the reaction [Lithocholic Acid inhibits the reaction [TNF protein results in decreased expression of NFE2L2 protein]] (PMID 31472180)
- Lithocholic Acid inhibits the reaction [TNF protein results in increased degradation of NFKBIA protein] (PMID 18515093)
- Lithocholic Acid inhibits the reaction [TNF protein results in increased phosphorylation of NFKBIA protein] (PMID 31472180)
- VDR protein affects the reaction [Lithocholic Acid inhibits the reaction [TNF protein results in increased phosphorylation of NFKBIA protein]] (PMID 31472180)
- VDR protein promotes the reaction [Lithocholic Acid inhibits the reaction [TNF protein results in increased degradation of NFKBIA protein]] (PMID 18515093)
- [Lithocholic Acid analog binds to and results in increased activity of NR1H4 protein] which results in increased expression of NR0B2 mRNA (PMID 17963371)
- [Lithocholic Acid binds to and results in increased activity of NR1H4 protein] which results in increased expression of NR0B2 mRNA (PMID 17963371)
- Lithocholic Acid analog binds to and results in increased activity of NR1H4 protein (PMID 15489543, 17963371, 18180267)
- Lithocholic Acid binds to and results in decreased activity of NR1H4 protein (PMID 14684751)
- Lithocholic Acid binds to and results in increased activity of NR1H4 protein (PMID 17963371, 18180267, 21291553)
- Lithocholic Acid inhibits the reaction [Chenodeoxycholic Acid results in increased activity of NR1H4 protein] (PMID 25257666)
- Lithocholic Acid inhibits the reaction [pregna-4,17-diene-3,16-dione results in decreased activity of NR1H4 protein] (PMID 25257666)
- Lithocholic Acid promotes the reaction [NR1H4 protein binds to UGT2B7 promoter] (PMID 15821044)
- [Lithocholic Acid promotes the reaction [NR1H4 protein binds to UGT2B7 promoter]] which results in decreased expression of UGT2B7 mRNA (PMID 15821044)
- Lithocholic Acid analog binds to and results in increased activity of NR1I2 protein (PMID 17963371)
- Lithocholic Acid binds to and results in increased activity of NR1I2 protein (PMID 15883047, 16054614, 17963371)
- NR1I2 protein results in decreased susceptibility to Lithocholic Acid (PMID 12370413)
- Lithocholic Acid inhibits the reaction [6-chloro-2,3,4,9-tetrahydro-1H-carbazole-1-carboxamide promotes the reaction [TNF protein results in decreased expression of and affects the localization of OCLN protein]] (PMID 31472180)
- Lithocholic Acid inhibits the reaction [TNF protein results in decreased expression of and affects the localization of OCLN protein] (PMID 31472180)
- VDR protein affects the reaction [Lithocholic Acid inhibits the reaction [TNF protein results in decreased expression of OCLN protein]] (PMID 31472180)
- 3-aminobenzamide inhibits the reaction [Lithocholic Acid analog results in increased activity of PARP1 protein] (PMID 2120135)
- [SLCO1B3 protein results in increased transport of Lithocholic Acid] which results in increased expression of PTGS2 mRNA (PMID 18648741)
- Lithocholic Acid results in decreased phosphorylation of and results in decreased activity of PTK2 protein (PMID 21224350)
- Lithocholic Acid results in decreased phosphorylation of and results in decreased activity of PXN protein (PMID 21224350)
- Lithocholic Acid inhibits the reaction [TNF protein results in increased phosphorylation of and affects the localization of RELA protein] (PMID 31472180)
- VDR protein affects the reaction [Lithocholic Acid inhibits the reaction [TNF protein results in increased phosphorylation of RELA protein]] (PMID 31472180)
- Lithocholic Acid promotes the reaction [VDR protein binds to RXRA protein] (PMID 15578590, 20153625, 21917910)
- Lithocholic Acid inhibits the reaction [TNF protein results in decreased expression of SIRT1 protein] (PMID 31472180)
- VDR protein affects the reaction [Lithocholic Acid inhibits the reaction [TNF protein results in decreased expression of SIRT1 protein]] (PMID 31472180)
- SLCO1B1 protein results in increased uptake of Lithocholic Acid (PMID 16534140)
- SLCO1B1 SNP results in increased abundance of Lithocholic Acid (PMID 22022402)
- [SLCO1B1 SNP results in increased abundance of Lithocholic Acid] which results in increased susceptibility to Simvastatin (PMID 22022402)
- SLCO1B3 protein results in increased transport of Lithocholic Acid (PMID 18648741)
- SLCO1B3 protein results in increased uptake of Lithocholic Acid (PMID 16534140)
- Lithocholic Acid analog results in decreased expression of and results in decreased activity of ST3GAL1 protein (PMID 21224350)
- cucurbitacin B inhibits the reaction [Lithocholic Acid results in increased expression of and results in increased phosphorylation of STAT3 mRNA] (PMID 38104874)
- Lithocholic Acid results in increased expression of and results in increased phosphorylation of STAT3 mRNA (PMID 38104874)
- [Cyclosporine results in decreased activity of SULT2A1 protein] which results in increased abundance of Lithocholic Acid (PMID 26198044)
- SULT2A1 protein results in increased sulfation of Lithocholic Acid (PMID 20102295, 21839837, 36473578)
- Lithocholic Acid inhibits the reaction [6-chloro-2,3,4,9-tetrahydro-1H-carbazole-1-carboxamide promotes the reaction [TNF protein results in decreased expression of and affects the localization of TJP1 protein]] (PMID 31472180)
- Lithocholic Acid inhibits the reaction [TNF protein results in decreased expression of and affects the localization of TJP1 protein] (PMID 31472180)
- VDR protein affects the reaction [Lithocholic Acid inhibits the reaction [TNF protein results in decreased expression of TJP1 protein]] (PMID 31472180)
- cucurbitacin B inhibits the reaction [Lithocholic Acid results in increased expression of TNF mRNA] (PMID 38104874)
- cucurbitacin B inhibits the reaction [Lithocholic Acid results in increased expression of TNF protein] (PMID 38104874)
- Lithocholic Acid inhibits the reaction [Lipopolysaccharides results in increased expression of TNF protein] (PMID 23566200)
- Lithocholic Acid inhibits the reaction [Vitamin D results in increased expression of TNFSF11 mRNA] (PMID 20055894)
- [Lithocholic Acid analog binds to and results in increased activity of VDR protein] which results in increased expression of TRPV6 mRNA (PMID 18180267)
- [Lithocholic Acid binds to and results in increased activity of VDR protein] which results in increased expression of TRPV6 mRNA (PMID 15489543)
- [Uridine Diphosphate Glucuronic Acid co-treated with UGT1A3 protein] results in increased metabolism of Lithocholic Acid (PMID 36473578)
- Lithocholic Acid analog binds to and results in increased activity of VDR protein (PMID 15489543, 18180267)
- Lithocholic Acid binds to and results in increased activity of and results in increased localization of VDR protein (PMID 20371703)
- Lithocholic Acid binds to and results in increased activity of VDR protein (PMID 15489543, 15578590, 17963371)
- Lithocholic Acid binds to and results in increased activity of VDR protein mutant form (PMID 21291553, 21397016)
- Lithocholic Acid inhibits the reaction [1,25-dihydroxy-26,27-dimethylcholecalciferol binds to VDR protein] (PMID 20153625)
- Lithocholic Acid results in increased expression of and results in increased activity of VDR protein (PMID 18515093)

Effects on cell and tissue processes:
- ATP6V0C protein affects the reaction [Lithocholic Acid results in decreased acetyl-CoA carboxylase activity], in HEK293 Cells (PMID 39695235)
- Lithocholic Acid results in decreased acetyl-CoA carboxylase activity, in HEK293 Cells (PMID 39695235)
- ATP6V0C protein affects the reaction [Lithocholic Acid results in increased AMP-activated protein kinase activity], in HEK293 Cells (PMID 39695235)
- Lithocholic Acid results in increased AMP-activated protein kinase activity, in HEK293 Cells (PMID 39695227, 39695235)
- [Ketoconazole results in decreased bile acid catabolic process] which results in increased oxidation of Lithocholic Acid, in Microsomes, Liver (PMID 31102695)
- [Ketoconazole results in decreased bile acid catabolic process] which results in increased oxidation of Lithocholic Acid, in Intestines, Microsomes (PMID 31102695)
- [plastochromanol 8 results in decreased bile acid catabolic process] which results in increased oxidation of Lithocholic Acid, in Microsomes, Liver (PMID 31102695)
- [plastochromanol 8 results in decreased bile acid catabolic process] which results in increased oxidation of Lithocholic Acid, in Intestines, Microsomes (PMID 31102695)
- [tocotrienol, alpha results in decreased bile acid catabolic process] which results in increased oxidation of Lithocholic Acid, in Microsomes, Liver (PMID 31102695)
- [tocotrienol, alpha results in decreased bile acid catabolic process] which results in increased oxidation of Lithocholic Acid, in Intestines, Microsomes (PMID 31102695)
- [tocotrienol, delta results in decreased bile acid catabolic process] which results in increased oxidation of Lithocholic Acid, in Microsomes, Liver (PMID 31102695)
- [tocotrienol, delta results in decreased bile acid catabolic process] which results in increased oxidation of Lithocholic Acid, in Intestines, Microsomes (PMID 31102695)
- [Tocotrienols results in decreased bile acid catabolic process] which results in increased oxidation of Lithocholic Acid, in Microsomes, Liver (PMID 31102695)
- [Tocotrienols results in decreased bile acid catabolic process] which results in increased oxidation of Lithocholic Acid, in Intestines, Microsomes (PMID 31102695)
- [Ethanol affects bile acid metabolic process] which results in decreased abundance of Lithocholic Acid, in Hepatocytes, Cell Line, Tumor (PMID 35149083)
- Lithocholic Acid promotes the reaction [tocotrienol, delta results in increased negative regulation of cell population proliferation], in Intestine, Large, Cell Line, Tumor (PMID 31102695)
- Lithocholic Acid results in increased negative regulation of cell population proliferation, in Intestine, Large, Cell Line, Tumor (PMID 31102695)
- Lithocholic Acid results in increased negative regulation of cell population proliferation, in Hep G2 Cells (PMID 31102695)
- tocotrienol, delta promotes the reaction [Lithocholic Acid results in increased negative regulation of cell population proliferation], in Intestine, Large, Cell Line, Tumor (PMID 31102695)
- Lithocholic Acid inhibits the reaction [TNF protein results in decreased plasma membrane organization], in Caco-2 Cells (PMID 31472180)
- Lithocholic Acid inhibits the reaction [[TNF protein results in decreased plasma membrane organization] which results in increased transport of fluorescein isothiocyanate dextran], in Caco-2 Cells (PMID 31472180)
- Lithocholic Acid results in increased positive regulation of cell death, in HEK293 Cells (PMID 25257666)
- Lithocholic Acid results in increased positive regulation of cell death, in Hep G2 Cells (PMID 39368342)
- [KCNMA1 protein alternative form binds to KCNMB1 protein] promotes the reaction [Lithocholic Acid results in increased positive regulation of large conductance calcium-activated potassium channel activity], in Pulmonary Artery, Myocytes, Smooth Muscle (PMID 28090300)
- Lithocholic Acid results in increased positive regulation of large conductance calcium-activated potassium channel activity, in Pulmonary Artery, Myocytes, Smooth Muscle (PMID 28090300)
